Ass1: innate immunity interactions
Curated in InnateDB. Organism: Mus musculus.

- Ass1 interacts with Hdac1 (physical association; Ass1 dna). chromatin immunoprecipitation assays, stem cell, blastocyst, PMID 16940178
- Hdac2 interacts with Ass1 (physical association; Ass1 dna). chromatin immunoprecipitation assays, stem cell, blastocyst, PMID 16940178